Relations of Homo sapiens BMAL2 in Comparative Toxicogenomics Database, through Pathway Commons
Pathway Commons computed the links between genes from records about chemicals. Many just mean that two genes share a chemical or a treatment in the cited papers.

BMAL2 has its expression controlled by PPARA [PMID 19710929].
BMAL2 is affected by Dasatinib [PMID 20579391]; Lactic Acid [PMID 30851411]; aflatoxin B1 [PMID 27153756]; aflatoxin M1 [PMID 30928695]; benzo[a]pyrene [PMID 20106945, 22316170, 23735875, 25908611, 27901495, 32234424]; bisphenol A [PMID 20678512, 25181051, 29275510, 30816183, 31601247]; butanal [PMID 26079696]; cadmium atom [PMID 35301059]; cisplatin [PMID 21791302, 27594783]; cobalt dichloride [PMID 19320972]; cyclosporin A [PMID 20106945, 25562108, 27989131]; doxorubicin [PMID 29803840]; formaldehyde [PMID 23649840]; fulvestrant [PMID 31601247]; methyl methanesulfonate [PMID 23649840]; nickel atom [PMID 24768652, 25583101]; panobinostat [PMID 21791302]; paracetamol [PMID 21420995, 33387578]; pirinixic acid [PMID 19710929]; quercetin [PMID 21632981]; silicon dioxide [PMID 25895662]; sodium arsenite [PMID 24570342]; sunitinib [PMID 31533062]; tert-butyl hydroperoxide [PMID 15336504]; testosterone [PMID 33359661].
BMAL2 is affected by trichostatin A [PMID 24935251]; valproic acid [PMID 23179753].